Curated chemical-gene interactions, Comparative Toxicogenomics Database
Organism: Chrysemys picta

Interactions in context:
- the compound binds to and results in increased activity of AR protein (PMID 33049310)
- the compound binds to and results in increased activity of ESR1 protein (PMID 33049310)

Compound: bisphenol S (MeSH C543008)
